LOV Histidine Kinase Modulates the General Stress Response System and Affects the virB Operon Expression in Brucella abortus
LOV Histidine Kinase Modulates the General Stress Response System and Affects the virB Operon Expression in Brucella abortus . Gabriela Sycz, et al. PLoS One. 2015;10(5):e0124058. PMC4438053, F8

In the absence of stress or under dark conditions, LOVHK is inactive and NepR can interact with both unphosphorylated PhyR and RpoE1 (σECF), thus preventing RpoE1 association with RNAP (RNA polymerase). Upon blue-light exposure or other stress signal, LOVHK is activated, it autophosphorylates and, subsequently, transfers the phosphate moiety to LovR and PhyR. PhyR phosphorylation stabilizes PhyR~P/NepR complexes, thus releasing RpoE1, which can now associate with the RNAP. The RNAP-RpoE1 complex is now able to regulate directly or indirectly the expression of stress-related genes such as rpoH1, dps, phyR and lovR. LOVHK, probably indirectly, up-regulates the expression of virB operon in a GSR independent manner. Finally, the evidence from in vitro experiments suggests that LovR decreases LOVHK phosphorylated state. In summary, LOVHK contributes to the activation of the GSR system and affects the virB operon expression by an unknown mechanism (dashed arrow). Arrows with a continuous line suggest a direct interaction.
